Relations of Homo sapiens CADM1 in Comparative Toxicogenomics Database, through Pathway Commons
Pathway Commons computed the links between genes from records about chemicals. Many just mean that two genes share a chemical or a treatment in the cited papers.

CADM1 controls expression of CDH1 [PMID 29070520].
CADM1 has its expression controlled by FGF2 [PMID 37664457]; FOLR1 [PMID 29070520]; SETD2 [PMID 37147272].
CADM1 is affected by 17beta-estradiol [PMID 20660070, 36828454]; 2,3,7,8-tetrachlorodibenzodioxine [PMID 16697128, 19770486]; 5-aza-2'-deoxycytidine [PMID 17260099]; 8-Br-cAMP [PMID 22079614]; Arsenic Trioxide [PMID 27829220]; Benzo[k]fluoranthene [PMID 21635667]; Enterolactone [PMID 19167446]; Indeno[1,2,3-cd]pyrene [PMID 21635667]; Lactic Acid [PMID 30851411]; Mercury [PMID 19937285]; U0126 [PMID 29070520]; Zinc deficiency [PMID 18356318]; aflatoxin B1 [PMID 27153756]; all-trans-retinoic acid [PMID 15498508, 16054129, 23724009]; aristolochic acid A [PMID 33212167]; azathioprine [PMID 22623647]; benzo[a]pyrene [PMID 19770486, 20106945, 21632981, 22228805, 26238291, 27901495]; benzo[a]pyrene diol epoxide I [PMID 19150397, 20382639]; bis(2-ethylhexyl) phthalate [PMID 31163220]; bisphenol A [PMID 29275510, 30903817, 31601247, 32145629, 32466334, 36828454]; butanal [PMID 26079696]; cadmium dichloride [PMID 27510461]; carbamazepine [PMID 25979313]; cisplatin [PMID 27392435]; cobalt dichloride [PMID 19376846, 24386269].
CADM1 is affected by coumestrol [PMID 19167446]; crocidolite asbestos [PMID 29279043, 37147272]; cyclosporin A [PMID 20106945, 21632981, 25562108, 27989131]; doxorubicin [PMID 29803840]; folic acid [PMID 29070520]; fragrance [PMID 24768652]; fulvestrant [PMID 31601247]; methotrexate [PMID 24449571]; nickel atom [PMID 25583101]; paracetamol [PMID 29067470]; perfluorooctanoic acid [PMID 26879310]; piroxicam [PMID 21858171]; progesterone [PMID 20660070]; quercetin [PMID 21632981]; sodium arsenite [PMID 28589171]; tamibarotene [PMID 15498508]; temozolomide [PMID 31758290]; tert-butyl hydroperoxide [PMID 15336504]; thapsigargin [PMID 29453283]; trichostatin A [PMID 26272509]; tris(2-butoxyethyl) phosphate [PMID 29024780]; tunicamycin [PMID 22378314, 29453283]; valproic acid [PMID 17292431, 23179753, 24935251, 25979313]; vorinostat [PMID 18769122]; zearalenone [PMID 36828454].
CADM1 is affected by zinc sulfate [PMID 16330358].